Reaction: (9Z,12Z,15Z)-hexadecatrienoyl-CoA (MNXM10466) + 2 an oxidized b-type cytochrome (MNXM726594) + 2 H2O (WATER) = (9Z,12Z)-hexadecadienoyl-CoA (MNXM10467) + 2 a reduced b-type cytochrome (MNXM726611) + O2 (MNXM735438)
Not balanced or not checked.

The same reaction in each source database:
- MetaCyc: (9Z,12Z)-hexadeca-9,12-dienoyl-CoA + dioxygen + 2 a ferrocytochrome b5 + 2 H+ => (9Z,12Z,15Z)-hexadeca-9,12,15-trienoyl-CoA + 2 H2O + 2 a ferricytochrome b5

Names: acyl-CoA 15-desaturase
EC numbers: 1.14.19.13 (acyl-CoA 15-desaturase)
Source identifiers: MetaCyc RXN-9617
MetaNetX MNXR122901
